Pathway figure: Estrogen/ER in anti-tumor immunity regulation to tumor cell and tumor microenvironment
Paper: Estrogen/ER in anti-tumor immunity regulation to tumor cell and tumor microenvironment. Tiecheng Wang, et al. Cancer Cell Int. 2021;21:295. PMC8182917, F1
Text mining of the figure suggests these Homo sapiens genes: CTNNB1, GATA3, FOXA1, ERG
Text mining of the figure suggests these Mus musculus genes: Ctnnb1, Gata3, Foxa1, Erg, oh

Caption: The synthesis and function of estrogen in cell transcriptional regulation. The aromatase expressed in liver, placenta, bone and breast promotes the synthesis of estrone from testosterone with the stimulation of LH and FSH. Then estrone mediate the further synthesis of estradiol including 17α- and 17β-estradiol and finally synthesize estriol by hydroxylation. Sequencely, estrogen alternate the immunological differentiation by two pathways. (1) Canonically, estrogen promotes the transcription of estrogen-target genes by ERα/β activation together with co-factor, including GATA3, c-Jun, CBP, and FOXA1. (2) Non-canonically, estrogen enhances the NF-κB, ERK and β-catenin pathway by GPER activation
